Organism: Homo sapiens
Source: TCDB, family

Members (5):
1. CYGB, HBA2, HBB, MB, NGB

Category: Pore-forming Globin (Globin)